Caption: A working model of hnRNPM-IRES-mediated translational switch in hypoxia. There are 3 types of cytoplasmic mRNAs (labeled with different colors) in the mRNA pool in the cells. Cap-dependent translation carried out by eIF4F (eIF4E-eIF4A-eIF4G1) is predominately used for protein synthesis in normoxia (left). When eIF4F-dependent translation is inhibited during hypoxia (transcripts in black), mRNA translation is then carried out selectively by the hypoxic eIF4F (eIF4E2-eIF4A-eIF4G3)-dependent (transcripts in orange) pathway [] (right). Alternatively, a subset of IRES-containing mRNAs (transcripts in green) undergoes conformational change in hypoxia and is recognized by the novel hypoxia-induced ITAF hnRNPM. Together with the help from complex X (other RBPs like hnRNPC1/C2 and HuR) and the interaction of hnRNPM-IRES trigger the formation of a new translation initiation complex and prime cap-independent translation to take place (right). Overall, protein synthesis through co-regulated, co-occupied IRES-containing mRNAs by hnRNPM can achieve vital physiological responses to combat environmental hypoxic stress. (For interpretation of the references to colour in this figure legend, the reader is referred to the web version of this article.)
Paper: hnRNPM induces translation switch under hypoxia to promote colon cancer development. Tsung-Ming Chen, et al. EBioMedicine. 2019 Mar;41:299-309. PMC6444133, F7
Pathway figure: A working model of hnRNPM-IRES-mediated translational switch in hypoxia
